Simetride and anhydrous caffeine
KEGG drug D07611
Also called: Kyorin AP2 (TN)

Properties:
* Component: Simetride, Anhydrous caffeine

Efficacy:
* Analgesic

Classification:
* Therapeutic category of drugs in Japan > 1  Agents affecting nervous system and sensory organs > 11  Agents affecting central nervous system > 114  Antipyretics and analgesics, anti-inflammatory agents > 1149  Others

Comment:
* Therapeutic category: 1149

Cross-references:
* PubChem: 96024450
